# EP300 (EP300 lysine acetyltransferase)

Organism: Homo sapiens
Source: TRRUST v2
Content: regulatory links found by sentence-based text mining and checked by hand

Activated targets (24):
- ALOX15 (arachidonate 15-lipoxygenase): PMID 12517954
- BRCA1 (BRCA1 DNA repair associated): PMID 23353771, 23285190
- CA9 (carbonic anhydrase 9): PMID 16270297
- CCNE1 (cyclin E1): PMID 12414652
- CDKN1A (cyclin dependent kinase inhibitor 1A): PMID 21245169, 21858218, 22000024
- CRABP1 (cellular retinoic acid binding protein 1): PMID 18000064
- DNMT1 (DNA methyltransferase 1): PMID 19275888
- EIF2AK1 (eukaryotic translation initiation factor 2 alpha kinase 1): PMID 19133234
- EPO (erythropoietin): PMID 20368990
- GFAP (glial fibrillary acidic protein): PMID 20414733
- HINFP (histone H4 transcription factor): PMID 17826007
- IFNG (interferon gamma): PMID 12836278
- IGFBP3 (insulin like growth factor binding protein 3): PMID 12200149
- IL12B (interleukin 12B): PMID 15482860
- KRT16 (keratin 16): PMID 12954631, 16214953
- MMP9 (matrix metallopeptidase 9): PMID 18985009
- NR0B2 (nuclear receptor subfamily 0 group B member 2): PMID 18842595
- PTGS2 (prostaglandin-endoperoxide synthase 2): PMID 12471036, 12057991, 17237818, 17395887
- TBXAS1 (thromboxane A synthase 1): PMID 14565864
- TP73 (tumor protein p73): PMID 11115495
- TRIM22 (tripartite motif containing 22): PMID 23670564
- VCAM1 (vascular cell adhesion molecule 1): PMID 19281832
- VEGFA (vascular endothelial growth factor A): PMID 22789427
- WT1 (WT1 transcription factor): PMID 15752709, 18064385

Repressed targets (6):
- NR1H4 (nuclear receptor subfamily 1 group H member 4): PMID 18842595
- LAMA3 (laminin subunit alpha 3): PMID 10713141
- MYC (MYC proto-oncogene, bHLH transcription factor): PMID 19279113
- THBD (thrombomodulin): PMID 15677570
- CYBB (cytochrome b-245 beta chain): PMID 14605447
- PCNA (proliferating cell nuclear antigen): PMID 10618724

Targets reported both ways (1):
- BIRC5 (baculoviral IAP repeat containing 5): PMID 19102934

Targets, direction not stated (25):
- NFKB1 (nuclear factor kappa B subunit 1): PMID 9560267
- ERBB2 (erb-b2 receptor tyrosine kinase 2): PMID 9045619
- KLK3 (kallikrein related peptidase 3): PMID 23884959
- PARP1 (poly(ADP-ribose) polymerase 1): PMID 17065349
- CCNB2 (cyclin B2): PMID 12482752
- YY1 (YY1 transcription factor): PMID 11486036
- EZH2 (enhancer of zeste 2 polycomb repressive complex 2 subunit): PMID 25088689
- CXCL8 (C-X-C motif chemokine ligand 8): PMID 19966855
- SLC9A2 (solute carrier family 9 member A2): PMID 11254504
- RELA (RELA proto-oncogene, NF-kB subunit): PMID 21146504
- ABCB1 (ATP binding cassette subfamily B member 1): PMID 22154511
- IL5 (interleukin 5): PMID 16922677
- IGF1 (insulin like growth factor 1): PMID 18281476
- CCND1 (cyclin D1): PMID 20101207
- IL6 (interleukin 6): PMID 19966855
- S100A4 (S100 calcium binding protein A4): PMID 17143014
- CREBBP (CREB binding lysine acetyltransferase): PMID 9651310
- CYP1B1 (cytochrome P450 family 1 subfamily B member 1): PMID 20631054
- COL1A2 (collagen type I alpha 2 chain): PMID 24058639
- MDM2 (MDM2 proto-oncogene): PMID 11591713
- ZEB1 (zinc finger E-box binding homeobox 1): PMID 16804902
- RS1 (retinoschisin 1): PMID 18927113
- CDKN2B (cyclin dependent kinase inhibitor 2B): PMID 19419955, 22000024
- MGMT (O-6-methylguanine-DNA methyltransferase): PMID 22675172
- RAD51 (RAD51 recombinase): PMID 23285190
